Regulon: SpoIIID regulon
Species: Bacillus subtilis 168
Database: DBTBS 4.1
Description: A bi-functional transcription factor which regulates temporal expression of many genes in the mother cell as well as GerE
Regulator gene: transcriptional regulator (stage III sporulation)
Factor type: Unique (DeoR family)
Consensus sequence: WWRRACAR-Y
Positions: relative to the transcription start

Activated targets (9):
- asnO, asparagine synthetase (sporulation related): SigE promoter, Eichenberger P, et al. (2004): GS AR
- cotF, spore coat protein: SigK promoter, Eichenberger P, et al. (2004): GS AR
Operon cotJABC-yesJK
  - cotJA, component of the inner spore coat: SigE promoter, site AAGTCGTGTTTTAGTCATAATCATGCCTCC at -48:-19, Henriques AO, et al. (1995): DB RG
- cotT, spore coat protein (inner coat): SigK promoter, Eichenberger P, et al. (2004): GS AR
- gerE, transcriptional regulator required for the expression of late spore coat genes: SigK promoter, Halberg R, et al. (1995): RO
- spoIVCA, site-specific DNA recombinase; skin element: SigE promoter, site TTAAAATCTCCTCATTTGGACAAACAGCTGTTAC at -47:-12, Halberg R, et al. (1994): FT RO; Eichenberger P, et al. (2004): GS AR; SigE promoter, site CGACCGAGGAACAAGCGA at +137:+154, Halberg R, et al. (1994): FT RO; Eichenberger P, et al. (2004): GS AR
Operon spoIVCB-spoIIIC
  - spoIVCB: SigE promoter, site TACAGACACAGACAGCCTCCC at -36:-16, Halberg R, et al. (1994): FT RO; SigE promoter, site TAAAGAGCTTGTCTTTTTAGTAT at +78:+100, Halberg R, et al. (1994): FT RO; SigE promoter, site AAAAACAATGCCTTTCCACAACCGC at +109:+133, Halberg R, et al. (1994): FT RO
- spoVK, mother cell sporulation ATPase: SigE promoter, Eichenberger P, et al. (2004): GS AR
- spoVM, factor required for normal spore cortex and coat synthesis (stage V sporulation): SigE promoter, Levin PA, et al. (1993): DB RG

Repressed targets (27):
- bofA, inhibitor of the pro-sigma(K) processing machinery: SigE promoter, site TCTCATAAGCTTGTACTAGAACAAGCGAAG at -17:+13, Ireton K & Grossman AD (1992): RG DB; Halberg R, et al. (1994): FT RO; Eichenberger P, et al. (2004): GS AR; SigE promoter, site TTATTTTAGGACTGGTTATTC at +54:+74, Ireton K & Grossman AD (1992): RG DB; Halberg R, et al. (1994): FT RO; Eichenberger P, et al. (2004): GS AR
- cotA, outer spore coat copper-dependent promiscuous laccase: SigK promoter, Halberg R, et al. (1995): RO
- cotC, spore coat protein (outer): SigK promoter, site TCTTTTTCTATCATTTGGACAGCCCTTTTTTCCTTCTATGATTTTAACTGTCCAAGCCGCAAAATCTACTC at -86:-16, Ichikawa H, et al. (2000): GS FT
- cotD, spore coat protein (inner): SigK promoter, site AAAGACAGCTTAATTGCACAC at -79:-59, Halberg R, et al. (1994): FT RO; SigK promoter, site CATCAGAACATGTACCCCTT at -40:-21, Halberg R, et al. (1994): FT RO; SigK promoter, site TGATGGCGCCAATTGTCCATCCTACT at +54:+79, Halberg R, et al. (1994): FT RO
Operon cotVWX
  - cotX, spore coat protein (insoluble fraction): SigK promoter, site AGTCAAAATAAGAGGCTCGCTCATTTAATA at -35:-7, Ichikawa H, et al. (2000): GS FT
- gerM, germination (cortex hydrolysis) and sporulation (stage II, multiple polar septa) lytic enzyme: SigE promoter, Eichenberger P, et al. (2004): GS AR
- spoIID, lytic transglycosylase; autolysin required for complete dissolution of the asymmetric septum (stage II sporulation): SigE promoter, site ATAAAGTTTCTGTCCAAAACGAGAGTCATATTAGCTTGTCCCTGCCCATAGACTAGACTAG at -60:+1, Eichenberger P, et al. (2004): FT GS AR
Operon yqhV-spoIIIAABCDEFGH
  - spoIIIAA, ATP-binding stage III sporulation protein: SigE promoter, site CATAAATAAAGAGAGGCTTGTCATAAAGTCTGCCTCACATCATACATTTTAAAGAAGC at -55:+3, Eichenberger P, et al. (2004): FT AR
  - spoIIIAG, stage III sporulation engulfment assembly protein: SigE promoter, site AAATAGAAATACAAGCTTCCCAGCGCGCATATATTCTAGAAGAAATGGCTGTCC at -40:+14, Guillot C, et al. (2007): DB,RG,PE,HM
- spoIVA, morphogenetic stage IV sporulation protein: SigE promoter, Eichenberger P, et al. (2004): GS AR
Operon spoIVFAB
  - spoIVFA, regulator of SpoIVFB (stage IV sporulation): SigE promoter, Eichenberger P, et al. (2004): GS AR
  - spoIVFB, membrane metalloprotease [proteolysis of pro-sigma(K)]
- spoVB, involved in spore cortex synthesis (stage V sporulation); translocase with flippase function for peptidoglycan synthesis: SigE promoter, Eichenberger P, et al. (2004): GS AR
- spoVD, transpeptidase penicillin-binding protein: SigE promoter, site TTCTACCTGTCCAAATTCA at -33:-21, Zhang B, et al. (1997): RO FT GS; SigE promoter, site AAAATGAAACAAGCCTA at -9:+8, Zhang B, et al. (1997): RO FT GS
Operon murE-mraY-murD-spoVE-murG-murB-divIB-ylxWX-sbp
  - spoVE, factor for spore cortex peptidoglycan synthesis (stage V sporulation): SigE promoter, site GGGAATACAACATGTCAAACGTGTCGATAATGTTGAACAAGCAGTATCTGCGGCGTTTG at -38:+21, Eichenberger P, et al. (2004): FT AR; SigE promoter, site GGTGACATGTTTATAGATGCCGTGCATATGCTTAAGTAAGGGCTTGTCTTGAAGTAAAT at -38:+21, Eichenberger P, et al. (2004): FT AR
Operon yabMNOPQ-divIC-yabR
  - yabP: SigE promoter, Eichenberger P, et al. (2004): GS AR
- ybaN: SigE promoter, Eichenberger P, et al. (2004): GS AR
Operon ycgFG
  - ycgF, putative aminoacid export permease: SigE promoter, Eichenberger P, et al. (2004): GS AR; yitE yitE SigE (?) Negative ND ND ND Eichenberger P, et al. (2004): GS AR
  - ycgG, conserved protein of unknown function (similar to phage protein)
Operon ykvUV
  - ykvU, spore membrane protein involved in germination: SigE promoter, Eichenberger P, et al. (2004): GS AR
  - ykvV
- ylbJ: SigE promoter, Eichenberger P, et al. (2004): GS AR
- ypjB, sporulation septum-associated protein: SigE promoter, Eichenberger P, et al. (2004): GS AR
Operon yqfCD
  - yqfC, conserved sporulation protein of unknown function: SigE promoter, Eichenberger P, et al. (2004): GS AR
  - yqfD, stage IV sporulation protein; putative UDP-glucose-4-epimerase
Operon yqfZY
  - yqfZ, factor involved in motility: SigE promoter, Eichenberger P, et al. (2004): GS AR
  - yqfY
